5,7-dihydroxy-2-methyl-8-(4-(3-hydroxy-1-methyl)-piperidinyl)-4H-1-benzopyran-4-one
Homo sapiens, Comparative Toxicogenomics Database, MeSH C573233

5,7-dihydroxy-2-methyl-8-(4-(3-hydroxy-1-methyl)-piperidinyl)-4H-1-benzopyran-4-one results in increased expression of protein:
- CASP9, TP53 (PMID 26405812)

5,7-dihydroxy-2-methyl-8-(4-(3-hydroxy-1-methyl)-piperidinyl)-4H-1-benzopyran-4-one results in decreased expression of protein:
- BCL2 (PMID 26405812)

Effects on cell and tissue processes:
- 5,7-dihydroxy-2-methyl-8-(4-(3-hydroxy-1-methyl)-piperidinyl)-4H-1-benzopyran-4-one results in increased cell death, in Lung, Cell Line, Tumor (PMID 26405812)
- 5,7-dihydroxy-2-methyl-8-(4-(3-hydroxy-1-methyl)-piperidinyl)-4H-1-benzopyran-4-one results in increased cell death, in MCF-7 Cells (PMID 26405812)
- 5,7-dihydroxy-2-methyl-8-(4-(3-hydroxy-1-methyl)-piperidinyl)-4H-1-benzopyran-4-one results in increased cell death, in Breast, Cell Line, Tumor (PMID 26405812)
- 5,7-dihydroxy-2-methyl-8-(4-(3-hydroxy-1-methyl)-piperidinyl)-4H-1-benzopyran-4-one results in increased cell death, in Ovary, Cell Line, Tumor (PMID 26405812)
- 5,7-dihydroxy-2-methyl-8-(4-(3-hydroxy-1-methyl)-piperidinyl)-4H-1-benzopyran-4-one results in decreased cell population proliferation, in Lung, Cell Line, Tumor (PMID 26405812)
- 5,7-dihydroxy-2-methyl-8-(4-(3-hydroxy-1-methyl)-piperidinyl)-4H-1-benzopyran-4-one results in increased reactive oxygen species biosynthetic process, in Lung, Cell Line, Tumor (PMID 26405812)
